Proposed pathway of recovery of R28 cells, induced by hPMSC-derived exosomes, after hypoxic damage
UBA2 activates Wnt/β-catenin signaling pathway during protection of R28 retinal precursor cells from hypoxia by extracellular vesicles derived from placental mesenchymal stem cells. Kyungmin Koh, et al. Stem Cell Res Ther. 2020;11:428. PMC7532108, F7

Possible Homo sapiens genes, matched automatically to the figure's text: UBA2, GSK3B, CTNNB1
